Drug: Apaxifylline (USAN/INN)
KEGG drug D02964

## Properties
- Formula: C16H22N4O3
- Exact mass: 318.1692
- Mol weight: 318.37

## Efficacy
- Neuroprotectant, Adenosine A1 antagonist

## Targets
- ADORA1

## Pathways of the targets
- Neuroactive ligand-receptor interaction (hsa04080)

## Interactions
- Drug interaction

## Class
- Neuropsychiatric agent
- DG01967  Antiparkinson agent
- DG01613  Xantine-type antiparkinsonian agent

## Classification
- Drug groups > Neuropsychiatric agent > DG01967  Antiparkinson agent > DG01613  Xantine-type antiparkinsonian agent
- Target-based classification of drugs > G Protein-coupled receptors > Rhodopsin family > Adenosine > ADORA1

## Cross-references
- CAS: 151581-23-6
- PubChem: 17397121
- LigandBox: D02964
- J-GLOBAL: J596.931J
